# PELI3
Type: protein
Organism: Homo sapiens
Identifier: Q8N2H9
Protein name: E3 ubiquitin-protein ligase pellino homolog 3

Targets:
1. PELI3 up-regulates ELK1 (indirect). PMID 12874243
2. PELI3 up-regulates JUN (indirect). PMID 12874243
3. PELI3 up-regulates IRAK1 by ubiquitination. PMID 17997719
4. PELI3 up-regulates the activity of RIPK2 by ubiquitination. PMID 23892723
5. PELI3 down-regulates the activity of IRF4 by ubiquitination at Lys48. PMID 37341064
6. PELI3 down-regulates the quantity of TRAF6 by ubiquitination. PMID 25526310